A KEGG ortholog group

The ortholog described above: AbiEi antitoxin C-terminal domain-containing protein
KEGG ortholog K28193
Symbol: abiEi
